methyl-branched lipid omega-hydroxylase
EC 1.14.15.14
Class: Oxidoreductases > Acting on paired donors, with incorporation or reduction of molecular oxygen > With reduced iron-sulfur protein as one donor, and incorporation of one atom of oxygen into the other donor
Systematic name: methyl-branched lipid,reduced-ferredoxin:oxygen oxidoreductase (omega-hydroxylating)
Also called: CYP124

[Reaction]
- a methyl-branched lipid + O2 + 2 reduced ferredoxin [iron-sulfur] cluster + 2 H+ = an omega-hydroxy-methyl-branched lipid + H2O + 2 oxidized ferredoxin [iron-sulfur] cluster

[Substrates]
- methyl-branched lipid; O2; reduced ferredoxin [iron-sulfur] cluster; H+

[Products]
- omega-hydroxy-methyl-branched lipid; H2O; oxidized ferredoxin [iron-sulfur] cluster

[Comment]
- The enzyme, found in pathogenic and nonpathogenic mycobacteria species, actinomycetes, and some proteobacteria, hydroxylates the omega-carbon of a number of methyl-branched lipids, including (2E,6E)-farnesol, phytanate, geranylgeraniol, 15-methylpalmitate and (2E,6E)-farnesyl diphosphate. It is a P-450 heme-thiolate enzyme.

[Orthologs]
- methyl-branched lipid omega-hydroxylase (CYP124, K20497)

[History]
- EC 1.14.15.14 created 2015

[References]
- Johnston JB et al. Biochemical and structural characterization of CYP124: a methyl-branched lipid omega-hydroxylase from Mycobacterium tuberculosis. Proc Natl Acad Sci U S A 106:20687-92 (2009) PMID:19933331
